Pathway figure: Involvement of IL-1B in IBD
Paper: A Review on the Molecular Dynamics of Enterotype Bacteroides 2 in Relation to Inflammatory Bowel Disease. Thuy Mi Nguyen, et al. Int J Mol Sci. 2026 Jun;27(11). PMC13256893, F2
Possible Homo sapiens genes, matched automatically to the figure's text: IL1A, IL1B, CD4, MAP3K1, NFKB1, MYLK, MYLK2, MYLK3, IL17A, CSF2, MMP1, MMP2, MMP3, MMP7, MMP8, MMP9, MMP10, MMP11, MMP12, MMP13, MMP14, MMP15, MMP16, MMP17, MMP19, MMP20, MMP21, MMP23B, MMP24, MMP25, MMP26, MMP27, MMP28, TNF

Caption: The involvement of IL-1β in IBD. Through the induction of MEKK-1, NF-κB is activated via the canonical pathway. This leads to the gene transcription of MLCK, resulting in an increase in the permeability of the intestinal barrier through pulling apart tight junction complexes. IL-1β also stimulates the differentiation of CD4+ T-helper cells into Th17 cells. These produce an abundance of IL-17, inducing the release of pro-inflammatory cytokines and neutrophil migration. Created in BioRender. Te velde, A. (2026) https://BioRender.com/19dgnoo
